Gene Expression Profile and Co-Expression Network of Pearl Gentian Grouper under Cold Stress by Integrating Illumina and PacBio Sequences
Gene Expression Profile and Co-Expression Network of Pearl Gentian Grouper under Cold Stress by Integrating Illumina and PacBio Sequences. Ben-Ben Miao, et al. Animals (Basel). 2021 Jun;11(6):1745. PMC8230743, F13

Glucagon signaling pathway (A) and insulin signaling pathway (B).

Possible Homo sapiens genes, matched automatically to the figure's text: INS, INSR, GIP, ADCY2, PYGL, PFKL, PDE3B, F2, MTOR, PAM, TSC2, RHEB, PKM, CIT, CRTC2, BAD, EIF4E, SIRT1, ACY1, PGC, FAS
